Published model iCB925: Cysteine Metabolism
Organism: an organism that the file does not name
9 reactions and 13 genes.
The model file names no subsystems; reactions are grouped by the subsystem or pathway that their identifiers have in BiGG, VMH, KEGG or MetaCyc, so a group may be only a fragment of its pathway.

1. Alanyl aminopeptidase (cys-gly), EC 3.4.11.1, 3.4.11.2, 3.4.11.23
   cgly + h2o => cys-L + gly  (cytoplasm)
   Genes: Cbei_2737

2. Cysteine Desulfhydrase, EC 4.4.1.1, 4.4.1.28, 4.4.1.8
   cys-L + h2o => h2s + nh4 + pyr  (cytoplasm)
   Genes: Cbei_0240

3. Cysteine synthase, EC 2.5.1.47, 2.5.1.65
   acser + h2s => ac + cys-L + h  (cytoplasm)
   Genes: Cbei_4356 or Cbei_0577 or Cbei_0622 or Cbei_0630

4. Cysteine transaminase, EC 2.6.1.1, 2.6.1.3
   akg + cys-L <=> glu-L + mercppyr  (cytoplasm)
   Genes: Cbei_4316 or Cbei_4794

5. L-Cysteate:2-oxoglutarate aminotransferase, EC 2.6.1.1
   Lcyst + akg <=> 3spyr + glu-L  (cytoplasm)
   Genes: Cbei_4316 or Cbei_4794

6. L-cysteine sulfinic acid desulfurase, EC 4.1.1.12, 4.4.1.1
   3sala + 2 h => ala-L + so2  (cytoplasm)
   Genes: Cbei_1924

7. Sulfate adenyltransferase, EC 2.7.7.4
   atp + gtp + h2o + so4 => aps + gdp + pi + ppi  (cytoplasm)
   Genes: Cbei_4186 or Cbei_4187

8. Adenylyl-sulfate kinase, EC 2.7.1.25
   aps + atp => adp + h + paps  (cytoplasm)
   Genes: Cbei_4186

9. Serine O-acetyltransferase, EC 2.3.1.30
   accoa + ser-L <=> acser + coa  (cytoplasm)
   Genes: Cbei_0247 or Cbei_0578